Pathway figure: Mechanistic role of NRP-1 in intrahepatic angiogenesis of liver cirrhosis.A proposed model depicting the role of NRP-1 in intrahepatic angiogenesis of liver cirrhosis
Paper: Neuropilin-1 aggravates liver cirrhosis by promoting angiogenesis via VEGFR2-dependent PI3K/Akt pathway in hepatic sinusoidal endothelial cells. Le Wang, et al. EBioMedicine. 2019 May;43:525-536. PMC6558257, Fig. 7
Automatic matches of the figure's words to Homo sapiens gene names (unchecked): NRP1, AKT1, PTK2, PIK3R4, PIK3CA, PIK3R6, AKT2, PIK3CD, PIK3CG, PIK3CB, PIK3R5, AKT3, KDR, PIK3R3

Caption: Mechanistic role of NRP-1 in intrahepatic angiogenesis of liver cirrhosis.A proposed model depicting the role of NRP-1 in intrahepatic angiogenesis of liver cirrhosis. NRP-1 upregulates the expression and activation of VEGFR2 at transcriptional and post translational levels through upregulating FAK and its kinase activity. Furthermore, NRP-1 promotes intrahepatic angiogenesis by amplifying VEGFR2 phosphorylation and the downstream PI3K/Akt signalling pathway. Increases in NRP-1 correspond with liver cirrhosis progression and support the potential role of this molecule as a therapeutic target for liver cirrhosis treatment.
